Pathway figure: Hypothesis of IPC-induced cardioprotection
Paper: Ischemic Preconditioning Inhibits Mitochondrial Permeability Transitional Pore Opening through the PTEN/PDE4 Signaling Pathway. Xiaoxu Zheng, et al. Cardiology. ;129(3):163-173. PMC4240802, Fig. 7

Caption: A hypothesis of IPC-induced cardioprotection. IPC inactivates PTEN and decreases dephosphorylation of PIP3, which is produced by PI3K. PIP3 elevation causes Akt activation. Activated Akt promotes the localization of PDE4D to the caveolae at the plasma membrane through β-arrestin and thereby induces the compartmentalization of cAMP signaling, limiting later increase in PKA activity and L-type calcium channel opening in response to lethal IR. This prevents activation of caspases and cell death from calcium overload and mPTP opening in reperfused hearts. Arr, β-arrestin; Cav, caveolin-3; LC, L-type calcium channel; PM, plasma membrane; Mt, mitochondria.
